A KEGG ortholog group

## Pathways
* Antigen processing and presentation (map04612)
* Natural killer cell mediated cytotoxicity (map04650)

## Functional classification
* KEGG Orthology (KO) > Brite Hierarchies > Protein families: signaling and cellular processes > CD molecules
* KEGG Orthology (KO) > Brite Hierarchies > Protein families: signaling and cellular processes > Lectins
* CD molecules > Proteins
* Lectins > C-Type lectins > NK cell receptors

This ortholog is killer cell lectin-like receptor subfamily C2/3.
KEGG ortholog K24233
Symbol: KLRC2_3, NKG2C_E

## Genes in model organisms
* Homo sapiens (human): KLRC2, KLRC3

## References
* Houchins JP et al. DNA sequence analysis of NKG2, a family of related cDNA clones encoding type II integral membrane proteins on human natural killer cells. J Exp Med 173:1017-20 (1991) PMID:2007850
* Adamkiewicz TV et al. Natural killer lectin-like receptors have divergent carboxy-termini, distinct from C-type lectins. Immunogenetics 39:218 (1994) PMID:8276468
